FPR1, formyl peptide receptor 1 (Macaca mulatta)

Lipid-related gene in the LIPID MAPS Proteome Database (LMP014115). Gene ID 719782. UniProt F7H7V1.

Alternate names: formyl peptide receptor 1;
Map Location: chromosome:19
Similarity: Belongs to the G-protein coupled receptor 1 family.
KEGG pathways: Neuroactive ligand-receptor interaction; Rap1 signaling pathway; Staphylococcus aureus infection
GO function: N-formyl peptide receptor activity (IEA)
GO process: phospholipase C-activating G-protein coupled receptor signaling pathway (IEA)
GO component: integral component of membrane (IEA)
Domains: Formyl peptide receptor 1; Formyl peptide receptor-related; G protein-coupled receptor, rhodopsin-like; GPCR, rhodopsin-like, 7TM